A compound

Properties:
  Formula: C14H6Cl2F4N2O2
  Exact mass: 379.9742
  Mol weight: 381.1093

Classification:
  Pesticides > Pesticides > Insect growth regulators > Chitin synthesis inhibitors

Name of this compound: Teflubenzuron
KEGG compound C18437

Cross-references:
  CAS: 83121-18-0
  PubChem: 124489111
  ChEBI: 39387
